Relations of Homo sapiens USP17L17 in Comparative Toxicogenomics Database, through Pathway Commons

USP17L17 is affected by 2-palmitoylglycerol [PMID 37199045]; cadmium atom [PMID 35301059]; methylisothiazolinone [PMID 31629900].